An enzyme

This enzyme is Deleted entry.
EC 1.14.13.86
Class: Oxidoreductases > Acting on paired donors, with incorporation or reduction of molecular oxygen > With NADH or NADPH as one donor, and incorporation of one atom of oxygen into the other donor

## Comment
  Deleted entry: 2-hydroxyisoflavanone synthase. This enzyme was classified on the basis of an incorrect reaction. The activity is covered by EC 1.14.14.87, 2-hydroxyisoflavanone synthase

## History
  EC 1.14.13.86 created 2004, deleted 2013
